Curated chemical-gene interactions, Comparative Toxicogenomics Database
Organism: Gallus gallus

Effects on cell and tissue processes:
- [[Aminolevulinic Acid co-treated with Glutethimide] results in increased porphyrin-containing compound biosynthetic process] which results in increased abundance of the compound, in Hepatocytes, Cells, Cultured (PMID 2759551)
- [[ferric nitrilotriacetate co-treated with Glutethimide] results in increased porphyrin-containing compound biosynthetic process] which results in increased abundance of the compound, in Hepatocytes, Cells, Cultured (PMID 2759551)
- [ferric nitrilotriacetate results in increased porphyrin-containing compound biosynthetic process] promotes the reaction [the compound results in increased oxidation of Uroporphyrinogens], in Hepatocytes, Cells, Cultured (PMID 2759551)

Compound: uroporphyrin I (MeSH C034103)
